kinetochor protein Mis14/NSL1
KEGG ortholog K11561
Symbol: mis14, NSL1

Functional classification
KEGG Orthology (KO) > Brite Hierarchies > Protein families: genetic information processing > Chromosome and associated proteins
Chromosome and associated proteins > Eukaryotic type > Centromeric chromatin formation proteins > Kinetochore proteins > NMS complex > MIND kinetochore complex

Genes in model organisms
Saccharomyces cerevisiae (budding yeast): NSL1
Schizosaccharomyces pombe (fission yeast): mis14

References
Hayashi T et al. Mis16 and Mis18 are required for CENP-A loading and histone deacetylation at centromeres. Cell 118:715-29 (2004) PMID:15369671
